Organism: Bos taurus
Type: enzyme
General function: Energy production and conversion
Specific function: Mitochondrial membrane ATP synthase (F(1)F(0) ATP synthase or Complex V) produces ATP from ADP in the presence of a proton gradient across the membrane which is generated by electron transport complexes of the respiratory chain. F-type ATPases consist of two structural domains, F(1) - containing the extramembraneous catalytic core and F(0) - containing the membrane proton channel, linked together by a central stalk and a peripheral stalk. During catalysis, ATP synthesis in the catalytic domain of F(1) is coupled via a rotary mechanism of the central stalk subunits to proton translocation. Part of the complex F(0) domain and the peripheric stalk, which acts as a stator to hold the catalytic alpha(3)beta(3) subcomplex and subunit a/ATP6 static relative to the rotary elements.

Associated metabolites:
Hydrogen

Protein: ATP synthase subunit O, mitochondrial (gene ATP5O, UniProt P13621, BMDBP00766)